Pathway: AMP biosynthesis via de novo pathway
Organism: Jannaschia sp. (strain CCS1)

Class: Purine metabolism

Sub-pathway: AMP from IMP
Step 1 of 2: Adenylosuccinate synthetase, gene purA (Jann_3179), UniProt Q28MG6, EC 6.3.4.4
  IMP + L-aspartate + GTP = N(6)-(1,2-dicarboxyethyl)-AMP + GDP + phosphate + 2 H(+) [RHEA:15753]
  Cofactors: Mg(2+)
  Location: Cytoplasm
  Function: Plays an important role in the de novo pathway of purine nucleotide biosynthesis. Catalyzes the first committed step in the biosynthesis of AMP from IMP.
  Evidence for the pathway: by sequence model
